N,N-dimethylglycine(in) + H(+)(in) = N,N-dimethylglycine(out) + H(+)(out)
Rhea reaction RHEA:70659

Left side:
- N,N-dimethylglycine [N,N-dimethylglycine zwitterion] (inside): CHEBI:58251; formula C4H9NO2, charge 0; SMILES C[NH+](C)CC(=O)[O-]
- H(+) [hydron] (inside): CHEBI:15378; formula H, charge 1; SMILES [H+]
Right side:
- N,N-dimethylglycine [N,N-dimethylglycine zwitterion] (outside): CHEBI:58251; formula C4H9NO2, charge 0; SMILES C[NH+](C)CC(=O)[O-]
- H(+) [hydron] (outside): CHEBI:15378; formula H, charge 1; SMILES [H+]
Reaction SMILES (left to right): C[NH+](C)CC(=O)[O-].[H+]>>C[NH+](C)CC(=O)[O-].[H+]
Status: approved, transport across a membrane, chemically balanced.

Enzymes curated in Swiss-Prot (3 proteins, 3 organisms):
- Mus musculus (Mouse): Slc36a2, Proton-coupled amino acid transporter 2 (Q8BHK3; experimental; PMID:15291811)
- Rattus norvegicus (Rat): Slc36a2, Proton-coupled amino acid transporter 2 (Q8K415; experimental; PMID:15644866)
- Homo sapiens (Human): SLC36A2, Proton-coupled amino acid transporter 2 (Q495M3; by similarity)

Literature: PMID:12893527, PMID:15291811
